ILC2 module
AsthmaMap. Organism: Homo sapiens.

Influences (the arrows give direction, not sign):
- CCL17 [ILC2:extracellular] -> CCR4 [ILC2:membrane]
- CCR4 [ILC2:membrane] -> GNAI1;GNAI2; GNAI3;GNAO1; GNAZ [ILC2:cytosol]
- GNAI1;GNAI2; GNAI3;GNAO1; GNAZ [ILC2:cytosol] -> GNB1;GNB2;GNB3;GNB4; GNB5;GNG10;GNG11;GNG12; GNG13;GNG2;GNG3;GNG4;GNG5; GNG7;GNG8;GNGT1;GNGT2 [ILC2:cytosol]
- GNAI1;GNAI2; GNAI3;GNAO1; GNAZ [ILC2:cytosol] -> PLCB3 [ILC2:cytosol]
- GNAI1;GNAI2; GNAI3;GNAO1; GNAZ [ILC2:cytosol] -> SRC [ILC2:cytosol]
- GNB1;GNB2;GNB3;GNB4; GNB5;GNG10;GNG11;GNG12; GNG13;GNG2;GNG3;GNG4;GNG5; GNG7;GNG8;GNGT1;GNGT2 [ILC2:cytosol] -> PIK3CG [ILC2:cytosol]
- GNB1;GNB2;GNB3;GNB4; GNB5;GNG10;GNG11;GNG12; GNG13;GNG2;GNG3;GNG4;GNG5; GNG7;GNG8;GNGT1;GNGT2 [ILC2:cytosol] -> PLCB2 [ILC2:cytosol]
- GNB1;GNB2;GNB3;GNB4; GNB5;GNG10;GNG11;GNG12; GNG13;GNG2;GNG3;GNG4;GNG5; GNG7;GNG8;GNGT1;GNGT2 [ILC2:cytosol] -> PLCB3 [ILC2:cytosol]
- GNB1;GNB2;GNB3;GNB4; GNB5;GNG10;GNG11;GNG12; GNG13;GNG2;GNG3;GNG4;GNG5; GNG7;GNG8;GNGT1;GNGT2 [ILC2:cytosol] -> SRC [ILC2:cytosol]
- PIK3CG [ILC2:cytosol] -> PtdIns(3,4,5)P3 [ILC2:cytosol]
- PtdIns(3,4,5)P3 [ILC2:cytosol] -> CYTH1 [ILC2:cytosol]
- CYTH1 [ILC2:cytosol] -> ITGAL; ITGB2 [ILC2:membrane]
- ITGAL; ITGB2 [ILC2:membrane] -> Trans-endothelial immune cell migration [ILC2:extracellular]
- Trans-endothelial immune cell migration [ILC2:extracellular] -> Immune response [ILC2:extracellular]
- Trans-endothelial immune cell migration [ILC2:extracellular] -> T cell chemotaxis to lung [ILC2:extracellular]
- Trans-endothelial immune cell migration [ILC2:extracellular] -> T cell chemotaxis to skin [ILC2:extracellular]
- T cell chemotaxis to lung [ILC2:extracellular] -> Allergic inflammation [ILC2:extracellular]
- Allergic inflammation [ILC2:extracellular] -> Atopic dermatitis (AD) [ILC2:extracellular]
- T cell chemotaxis to skin [ILC2:extracellular] -> Allergic inflammation [ILC2:extracellular]
- PLCB2 [ILC2:cytosol] -> 1,2-Diacyglycerol [ILC2:cytosol]
- PLCB2 [ILC2:cytosol] -> IP3 [ILC2:cytosol]
- 1,2-Diacyglycerol [ILC2:cytosol] -> RASGRP2 [ILC2:cytosol]
- 1,2-Diacyglycerol [ILC2:cytosol] -> PRKCD [ILC2:cytosol]
- RASGRP2 [ILC2:cytosol] -> RAP1A [ILC2:cytosol]
- RAP1A [ILC2:cytosol] -> RASSF5 [ILC2:cytosol]
- RASSF5 [ILC2:cytosol] -> ITGAL; ITGB2 [ILC2:membrane]
- PRKCD [ILC2:cytosol] -> CYTH1 [ILC2:cytosol]
- PRKCD [ILC2:cytosol] -> ITGAL; ITGB2 [ILC2:membrane]
- IP3 [ILC2:cytosol] -> ITPR1; ITPR2; ITPR3 [ILC2:endoplasmic reticulum]
- ITPR1; ITPR2; ITPR3 [ILC2:endoplasmic reticulum] -> Ca('2+) [ILC2:cytosol]
- Ca('2+) [ILC2:cytosol] -> RASGRP2 [ILC2:cytosol]
- PLCB3 [ILC2:cytosol] -> 1,2-Diacyglycerol [ILC2:cytosol]
- PLCB3 [ILC2:cytosol] -> IP3 [ILC2:cytosol]
- SRC [ILC2:cytosol] -> PIP5K1C [ILC2:cytosol]
- SRC [ILC2:cytosol] -> PRKCD [ILC2:cytosol]
- PIP5K1C [ILC2:cytosol] -> PtdIns(4,5)P2 [ILC2:cytosol]
- PtdIns(4,5)P2 [ILC2:cytosol] -> 1,2-Diacyglycerol [ILC2:cytosol]
- PtdIns(4,5)P2 [ILC2:cytosol] -> IP3 [ILC2:cytosol]
- PtdIns(4,5)P2 [ILC2:cytosol] -> PtdIns(3,4,5)P3 [ILC2:cytosol]
- PtdIns(4,5)P2 [ILC2:cytosol] -> TLN1; TLN2 [ILC2:cytosol]
- TLN1; TLN2 [ILC2:cytosol] -> ITGAL; ITGB2 [ILC2:membrane]
- TLN1; TLN2 [ILC2:cytosol] -> PIP5K1C [ILC2:cytosol]
- TLN1; TLN2 [ILC2:cytosol] -> ITGA4; ITGB1 [ILC2:membrane]
- ITGA4; ITGB1 [ILC2:membrane] -> Trans-endothelial immune cell migration [ILC2:extracellular]
- ICAM1 [endothelial:membrane] -> ITGAL; ITGB2 [ILC2:membrane]
- VCAM1 [endothelial:membrane] -> ITGA4; ITGB1 [ILC2:membrane]
- CCL22 [ILC2:extracellular] -> CCR4 [ILC2:membrane]
- Phosphatidylinositol 4-phosphate [ILC2:cytosol] -> PtdIns(4,5)P2 [ILC2:cytosol]
- Ca('2+) [ILC2:endoplasmic reticulum] -> Ca('2+) [ILC2:cytosol]

Genes: VCAM1, ICAM1, ITPR1, ITPR2, ITPR3, RASSF5, TLN1, TLN2, PIP5K1C, PLCB2, PIK3CG, SRC, PLCB3, GNB1, GNB2, GNB3, GNB4, GNB5, GNG10, GNG11, GNG12, GNG13, GNG2, GNG3, GNG4, GNG5, GNG7, GNG8, GNGT1, GNGT2, CYTH1, GNAI1, GNAI2, GNAI3, GNAO1, GNAZ, RAP1A, PRKCD, RASGRP2, ITGA4, ITGB1, ITGAL, ITGB2, CCR4, CCL22, CCL17